Kinetic measurements of one enzymatic reaction
Ovis aries: 21-hydroxysteroid dehydrogenase (NAD+) (EC 1.1.1.150). Source: The 21-Hydroxysteroid Dehydrogenases of Liver. A NICOTINAMIDE ADENINE DINUCLEOTIDE PHOSPHATE DEHYDROGENASE AND TWO NICOTINAMIDE ADENINE DINUCLEOTIDE DEHYDROGENASES (PMID 14253469).
  - forward direction; tissue liver; rate law Michaelis-Menten; pH 5.9, 30 °C; concentration(NADH) 0.00018 M, concentration(unknown compound) 0.019 mg/ml, kcat 0.0009433 s^-1, concentration(21-Dehydrocortisone) 8.4e-05 to 0.00067 M, Km(21-Dehydrocortisone) 0.000221 M

Reaction: NADH + H+ + 21-Dehydrocortisone <-> NAD+ + Cortisone (SABIO-RK)